AMP biosynthesis via de novo pathway in Archaeoglobus fulgidus (strain ATCC 49558 / DSM 4304 / JCM 9628 / NBRC 100126 / VC-16)

Class: Purine metabolism

Sub-pathway: AMP from IMP
Step 1 of 2: Adenylosuccinate synthetase, gene purA (AF_0841), UniProt O29417, EC 6.3.4.4
  IMP + L-aspartate + GTP = N(6)-(1,2-dicarboxyethyl)-AMP + GDP + phosphate + 2 H(+) [RHEA:15753]
  Cofactors: Mg(2+)
  Location: Cytoplasm
  Function: Plays an important role in the de novo pathway of purine nucleotide biosynthesis. Catalyzes the first committed step in the biosynthesis of AMP from IMP.
  Evidence for the pathway: by sequence model
Step 2 of 2: Adenylosuccinate lyase, gene purB (AF_2242), UniProt O28041, EC 4.3.2.2
  N(6)-(1,2-dicarboxyethyl)-AMP => fumarate + AMP [RHEA:16853]
  (2S)-2-[5-amino-1-(5-phospho-beta-D-ribosyl)imidazole-4-carboxamido]succinate => 5-amino-1-(5-phospho-beta-D-ribosyl)imidazole-4-carboxamide + fumarate [RHEA:23920]
  Function: Catalyzes two reactions in de novo purine nucleotide biosynthesis. Catalyzes the breakdown of 5-aminoimidazole- (N-succinylocarboxamide) ribotide (SAICAR or 2-[5-amino-1-(5-phospho-beta-D-ribosyl)imidazole-4-carboxamido]succinate) to 5-aminoimidazole-4-carboxamide ribotide (AICAR or 5-amino-1-(5-phospho-beta-D-ribosyl)imidazole-4-carboxamide) and fumarate, and of adenylosuccinate (ADS or N(6)-(1,2-dicarboxyethyl)-AMP) to adenosine monophosphate (AMP) and fumarate.
